ribonuclease VapC2/6/11/15/17/18/21/51
KEGG ortholog K28147
Symbol: vapC2S
EC: 3.1.-.-

Functional classification
* KEGG Orthology (KO) > Brite Hierarchies > Protein families: signaling and cellular processes > Prokaryotic defense system
* Prokaryotic defense system > Toxin-antitoxin system (TA system) > Type II TA system > VapC-VapB

Genes in model organisms
* Mycobacterium tuberculosis H37Rv: Rv0229c, vapC2, vapC6, vapC11, vapC15, vapC17, vapC18, vapC21

Cross-references
* COG: COG1487

References
* Ramage HR et al. Comprehensive functional analysis of Mycobacterium tuberculosis toxin-antitoxin systems: implications for pathogenesis, stress responses, and evolution. PLoS Genet 5:e1000767 (2009) doi:10.1371/journal.pgen.1000767
